EC 1.11.1.21: catalase-peroxidase (BRENDA) (part 1 of 7)
Reaction: 2 H2O2
Synonyms: BW16_04845, CAT, catalase -peroxidase KatG, catalase-peroxidase, catalase/peroxidase, CP 2, CP01, CP02, CPX, EC 1.11.1.7, FeSOD A, HCP, hemoprotein b-590, HPI, hydroperoxidase I, KatG, KatG1, KatG2, KatP, katX2, KpCP, PCP
KEGG pathways: Biosynthesis of secondary metabolites; Glyoxylate and dicarboxylate metabolism; Phenylalanine metabolism; Phenylpropanoid biosynthesis; Tryptophan metabolism
BRENDA pathways: methane metabolism; non-pathway related
MetaCyc pathways: ascorbate glutathione cycle; isoniazid activation; methanol oxidation to formaldehyde IV; reactive oxygen species degradation; superoxide radicals degradation

Johnsson, K.; Froland, W.A.; Schultz, P.G. Overexpression, purification, and characterization of the catalase-peroxidase KatG from Mycobacterium tuberculosis (1997), J. Biol. Chem., 272, 2834-2840.
Organisms: Mycobacterium tuberculosis
Substrates and products: 4-phenylenediamine + H2O2 -> oxidized 4-phenylenediamine + H2O (highest specific peroxidase activity); H2O2 -> O2 + H2O; isoniazid + H2O2 -> oxidized isoniazid + H2O (i.e. isonicotinic acid hydrazide); the wild type enzyme functions as a highly active catalase as well as a broad specificity peroxidase; NADH + H2O2 -> ?; NADPH + H2O2 -> ?; o-dianisidine + H2O2 -> oxidized o-dianisidine + H2O; pyrogallol + H2O2 -> ? + H2O
Cofactors: heme (the heme content of the enzyme is calculated to be 0.98 heme per dimer)
Inhibitors (-): cyanide
KM: 5.18 mM for H2O2 (wild type enzyme, catalase activity, in 50 mM Na2HPO4, pH 7.0, 25°C); 6.16 mM for H2O2 (mutant enzyme R463L, catalase activity, in 50 mM Na2HPO4, pH 7.0, 25°C)
kcat: 10100 s-1 for H2O2 (wild type enzyme, catalase activity, in 50 mM Na2HPO4, pH 7.0, 25°C); 11400 s-1 for H2O2 (mutant enzyme R463L, catalase activity, in 50 mM Na2HPO4, pH 7.0, 25°C)
kcat/KM: 1850 mM-1 s-1 for H2O2 (mutant enzyme R463L, catalase activity, in 50 mM Na2HPO4, pH 7.0, 25°C); 1950 mM-1 s-1 for H2O2 (wild type enzyme, catalase activity, in 50 mM Na2HPO4, pH 7.0, 25°C)
Specific activity: 0.00904 µmol/min/mg (specific peroxidase activity, using isoniazid as substrate, purified wild type enzyme, in 50 mM Na2HPO4, pH 5.5, 25°C); 0.0098 µmol/min/mg (specific peroxidase activity, using isoniazid as substrate, purified mutant enzyme R463L, in 50 mM Na2HPO4, pH 5.5, 25°C); 0.208 µmol/min/mg (specific peroxidase activity, using NADH as substrate, purified mutant enzyme R463L, in 50 mM Na2HPO4, pH 5.5, 25°C); 0.212 µmol/min/mg (specific peroxidase activity, using NADH as substrate, purified wild type enzyme, in 50 mM Na2HPO4, pH 5.5, 25°C); 0.264 µmol/min/mg (specific peroxidase activity, using NADPH as substrate, purified mutant enzyme R463L, in 50 mM Na2HPO4, pH 5.5, 25°C); 0.272 µmol/min/mg (specific peroxidase activity, using NADPH as substrate, purified wild type enzyme, in 50 mM Na2HPO4, pH 5.5, 25°C); 2.12 µmol/min/mg (specific peroxidase activity, using pyrogallol as substrate, purified wild type enzyme, in 50 mM Na2HPO4, pH 5.5, 25°C); 2.29 µmol/min/mg (specific peroxidase activity, using pyrogallol as substrate, purified mutant enzyme R463L, in 50 mM Na2HPO4, pH 5.5, 25°C); 22.8 µmol/min/mg (specific peroxidase activity, using o-dianisidine as substrate, purified wild type enzyme, in 50 mM Na2HPO4, pH 5.5, 25°C); 25.9 µmol/min/mg (specific peroxidase activity, using o-dianisidine as substrate, purified wild type enzyme, in 50 mM Na2HPO4, pH 5.5, 25°C); 99.4 µmol/min/mg (specific peroxidase activity, using 4-phenylendiamine as substrate, purified wild type enzyme, in 50 mM Na2HPO4, pH 5.5, 25°C); 100.7 µmol/min/mg (specific peroxidase activity, using 4-phenylendiamine as substrate, purified mutant enzyme R463L, in 50 mM Na2HPO4, pH 5.5, 25°C); 226 µmol/min/mg (specific catalase activity, crude extract, in 50 mM Na2HPO4, pH 7.0, 25°C); 2420 µmol/min/mg (specific catalase activity, after 10.7fold purification, in 50 mM Na2HPO4, pH 7.0, 25°C)
Function: physiological function (oxidation of isoniazid by KatG in the presence of InhA leads to the inactivation of InhA)
Variants: R463L (the mutation is found in isoniazid-resistant strains and does not lead to a loss of peroxidase or catalase activity)
Subunits: homodimer (2 * 82000, SDS-PAGE)
Molecular weight: 82000 Da (2 * 82000, SDS-PAGE); 160000 Da (Superose 12HR gel filtration); 175000 Da (Sephadex G200 gel filtration)
pH optimum: 7 (for catalase activity)
Storage: -80°C, 20 mM MOPS, pH 7.5, containing 40% (v/v) glycerol, 6 months, no loss of activity
Cloning: expressed in Escherichia coli strain UM262
Purification: ammonium sulfate precipitation, Mono Q column chromatography, DEAE-Sephacel gel filtration, and Superdex S200 gel filtration
Names used: KatG

Fraaije, M.W.; Roubroeks, H.P.; Hagen, W.R.; Van Berkel, W.J. Purification and characterization of an intracellular catalase-peroxidase from Penicillium simplicissimum (1996), Eur. J. Biochem., 235, 192-198.
Organisms: Penicillium simplicissimum, Penicillium simplicissimum CBS 170.90
Substrates and products: 2,2'-azino-bis(3-ethylbenzthiazoline-6-sulfonic acid) + H2O2 -> oxidized 2,2'-azino-bis(3-ethylbenzthiazoline-6-sulfonic acid) + H2O [Penicillium simplicissimum]; 2,6-dimethoxyphenol + H2O2 -> oxidized 2,6-dimethoxyphenol + H2O [Penicillium simplicissimum]; 3,3'-diaminobenzidine + H2O2 -> oxidized 3,3'-diaminobenzidine + H2O [Penicillium simplicissimum]; 3,3'-dimethoxybenzidine + H2O2 -> oxidized 3,3'-dimethoxybenzidine + H2O [Penicillium simplicissimum]; guaiacol + H2O2 -> tetraguaiacol + H2O [Penicillium simplicissimum]; H2O2 -> O2 + H2O [Penicillium simplicissimum]; NADPH, vanilly1 alcohol and veratryl alcohol do not serve as electron donors [Penicillium simplicissimum]
Cofactors: heme [Penicillium simplicissimum]
Inhibitors (-): azide [Penicillium simplicissimum]; cyanide [Penicillium simplicissimum]; incubation for 60 min with 20 mM 3-amino-l,2,4-triazole has no effect on enzyme activity [Penicillium simplicissimum]
IC50: 0.003 mM for cyanide (at 25°C, pH 6.4) [Penicillium simplicissimum]; 0.017 mM for azide (at 25°C, pH 6.4) [Penicillium simplicissimum]
KM: 10.8 mM for H2O2 (catalase activity, at pH 6.4 and 25°C) [Penicillium simplicissimum]
Specific activity: 7.5 µmol/min/mg (peroxidase activity using guaicol as substrate, at pH 5.4 and 25°C) [Penicillium simplicissimum]; 16 µmol/min/mg (peroxidase activity using 3,3'-diaminobenzidine as substrate, at pH 5.4 and 25°C) [Penicillium simplicissimum]; 28 µmol/min/mg (peroxidase activity using 3,3'-dimethoxybenzidine as substrate, at pH 5.4 and 25°C) [Penicillium simplicissimum]; 77 µmol/min/mg (peroxidase activity using 2,6-dimethoxyphenol as substrate, at pH 5.4 and 25°C) [Penicillium simplicissimum]; 150 µmol/min/mg (peroxidase activity using 2,2'-azino-bis(3-ethylbenzthiazoline-6-sulfonic acid) as substrate, at pH 5.4 and 25°C) [Penicillium simplicissimum]; 250 µmol/min/mg (cell extract, at 25°C, pH 6.4) [Penicillium simplicissimum]; 2960 µmol/min/mg (purified enzyme, at 25°C, pH 6.4) [Penicillium simplicissimum]
Localisation: protoplast [Penicillium simplicissimum]
Source tissue: culture condition:veratryl alcohol-grown cell [Penicillium simplicissimum]
Post-translational modification: PCP does not contain a significant amount of carbohydrate [Penicillium simplicissimum]
Subunits: homodimer (2 * 83000, SDS-PAGE) [Penicillium simplicissimum]
Molecular weight: 83000 Da (2 * 83000, SDS-PAGE) [Penicillium simplicissimum]; 170000 Da (gel filtration) [Penicillium simplicissimum]
pH optimum: 5.4 (pH optimum for peroxidase activity) [Penicillium simplicissimum]; 6.4 (pH optimum for catalase activity) [Penicillium simplicissimum]
pH stability: 5-9 (at pH 5.0 all activity is lost within 5 min whereas no inactivation is observed between pH 7.0 and pH 9.0 at this temperature after a 10 h incubation) [Penicillium simplicissimum]
Thermal stability: 25 °C (the enzyme remains fully active at pH 5.0 for more than 15 min at 25°C) [Penicillium simplicissimum]
Purification: ammonium sulfate precipitation, phenyl-Sepharose column chromatography, Q-Sepharose column chromatography, hydroxyapatite column chromatography, and Superdex PG-200 gel filtration [Penicillium simplicissimum]
Names used: PCP [Penicillium simplicissimum]

Brown-Petersen, N.J.; Salin, M.L. Purification of a catalase-peroxidase from Halobacterium halobium: Characterization of some unique properties of the halophilic enzyme (1993), J. Bacteriol., 175, 4197-4202.
Organisms: Halobacterium salinarum
Substrates and products: 3,3'-diaminobenzidine + H2O2 -> oxidized 3,3'-diaminobenzidine + H2O; 4-aminoantipyrine + H2O2 -> oxidized 4-aminoantipyrine + H2O; ascorbate + H2O2 -> monodehydroascorbate + H2O; H2O2 -> O2 + H2O; NADH + H2O2 -> ?; NADPH + H2O2 -> ?; o-dianisidine + H2O2 -> oxidized o-dianisidine + H2O; reduced cytochrome c + H2O2 -> oxidized cytochrome c + H2O
Cofactors: heme (heme content of 1.43 per tetramer)
Activators (+): NaCl (peroxidase activity is maximal at NaCl concentrations above 1 M, although catalase activity requires 2 M NaCl for optimal function)
Inhibitors (-): H2O2; KCN (catalase and peroxidase activities are effectively inhibited by KCN); catalatic activity of the purified H catalase-peroxidase is not inhibited by incubation for 2.5 h with 20 mM 3 amino-1,2,4-triazole; NaN3 (catalase and peroxidase activities are effectively inhibited by NaN3)
Ki: 0.03 mM for NaN3 (apparent value, peroxidase activity, in 50 mM potassium phosphate containing 2 M NaCl, pH 7.5, at 25°C); 0.05 mM for KCN (apparent value, catalase activity, in 50 mM potassium phosphate containing 2 M NaCl, pH 6.5, at 25°C); 0.05 mM for KCN (apparent value, peroxidase activity, in 50 mM potassium phosphate containing 2 M NaCl, pH 7.5, at 25°C); 0.0675 mM for NaN3 (apparent value, catalase activity, in 50 mM potassium phosphate containing 2 M NaCl, pH 6.5, at 25°C)
IC50: 0.4 mM for H2O2 (peroxidase activity, in 50 mM potassium phosphate containing 2 M NaCl, pH 7.5, at 25°C); 4.5 mM for H2O2 (catalase activity, in 50 mM potassium phosphate containing 2 M NaCl, pH 6.5, at 25°C)
KM: 0.14 mM for H2O2 (peroxidase activity, in 50 mM potassium phosphate containing 2 M NaCl, pH 7.5, at 25°C); 3.7 mM for H2O2 (catalase activity, in 50 mM potassium phosphate containing 2 M NaCl, pH 6.5, at 25°C)
Specific activity: 3.4 µmol/min/mg (crude extract, catalase activity, in 50 mM potassium phosphate containing 2 M NaCl, pH 6.5, at 25°C); 3.9 µmol/min/mg (crude extract, peroxidase activity, in 50 mM potassium phosphate containing 2 M NaCl, pH 7.5, at 25°C); 43.2 µmol/min/mg (after 12.7fold purification, catalase activity, in 50 mM potassium phosphate containing 2 M NaCl, pH 6.5, at 25°C); 104.3 µmol/min/mg (after 29.6fold purification, peroxidase activity, in 50 mM potassium phosphate containing 2 M NaCl, pH 7.5, at 25°C)
Subunits: homotetramer (4 * 60300, estimated from SDS-PAGE)
Molecular weight: 60300 Da (4 * 60300, estimated from SDS-PAGE); 240000 Da (gel filtration)
pH range: 6-7.5 (catalase activity); 6.5-8 (peroxidase activity)
Temperature optimum: 40 °C (peroxidase activity decreases rapidly above its maximum at 40°C); 50 °C (catalase activity)
pI: 3.8 (isoelectric focusing)
Thermal stability: 25-90 °C (at 90°C, the catalatic activity is 20% greater than at 25°C. Peroxidatic activity declines after incubation at temperatures higher than 40°C, although at 70°C nearly 50% of the activity at 25°C is retained)
Purification: Macrosphere GPC 300 column chromatography, hydroxylapatite column chromatography, and Sephadex G-150 gel filtration

Hochman, A.; Shemesh, A. Purification and characterization of a catalase-peroxidase from the photosynthetic bacterium Rhodopseudomonas capsulata (1987), J. Biol. Chem., 262, 6871-6876.
Organisms: Rhodobacter capsulatus
Substrates and products: diaminobenzidine + H2O2 -> oxidized diaminobenzidine + H2O; H2O2 -> O2 + H2O; no reaction is detected with guaiacol or with ascorbate; o-dianisidine + H2O2 -> oxidized o-dianisidine + H2O; pyrogallol + H2O2 -> ? + H2O
Cofactors: heme (there are 1-1.2 molecules of protoheme IX per tetrameric molecule)
Inhibitors (-): azide; cyanide (bo th enzymic activities of catalase-peroxidase are equally inhibited by cyanide); H2O2 (both the catalatic and the peroxidatic activities are similarly inactivated by treatment with 1 mM H2O2); hydroxylamine; p-chloromercuribenzoate at concentrations up to 100 mM does not inhibit the enzyme
IC50: 0.00215 mM for hydroxylamine (catalatic activity, in 100 mM potassium phosphate, pH 6.3, at 30°C); 0.022 mM for cyanide (catalatic activity, in 100 mM potassium phosphate, pH 6.3, at 30°C); 0.023 mM for cyanide (peroxidatic activity, in 100 mM potassium phosphate, pH 5.2, at 30°C); 0.078 mM for hydroxylamine (peroxidatic activity, in 100 mM potassium phosphate, pH 5.2, at 30°C); 0.15 mM for azide (catalatic activity, in 100 mM potassium phosphate, pH 6.3, at 30°C); 0.73 mM for azide (peroxidatic activity, in 100 mM potassium phosphate, pH 5.2, at 30°C)
Subunits: homotetramer
Molecular weight: 236000 Da (gel filtration)
pH optimum: 5-5.3 (peroxidatic activity); 6-6.5 (catalatic activity)
pI: 4.5 (isoelectric focusing)
Thermal stability: 50 °C (both the catalatic and the peroxidatic activities are similarly inactivated by heating to 50°C)
Stability: both the catalatic and the peroxidatic activities are similarly inactivated by exposure to photooxidative conditions. The enzyme is reduced by sodium dithionite
Organic solvents: chloroform (both the catalatic and the peroxidatic activities are similarly inactivated by exposure to chloroform); Ethanol (both the catalatic and the peroxidatic activities are similarly inactivated by exposure to ethanol)

Carpena, X.; Switala, J.; Loprasert, S.; Mongkolsuk, S.; Fita, I.; Loewen, P.C. Crystallization and preliminary X-ray analysis of the catalase-peroxidase KatG from Burkholderia pseudomallei (2002), Acta Crystallogr. Sect. D, 58, 2184-2186.
Organisms: Burkholderia pseudomallei
Protein: katG (Q939D2) (gene katG, bifunctional enzyme KatG with catalase and peroxidase activities)
Natural substrates and products: H2O2 -> O2 + H2O (detoxification enzyme, protection against peroxides)
Substrates and products: H2O2 -> O2 + H2O
Specific activity: 2200 µmol/min/mg (purified recombinant enzyme, catalase-specific activity)
Subunits: x * 81600, sequence calculation
Molecular weight: 81600 Da (x * 81600, sequence calculation)
pH optimum: 7 (assay at)
Temperature optimum: 37 °C (assay at)
Crystal structure: purified recombinant enzyme, hanging drop vapour diffusion method, 0.001 ml of 22 mg/ml protein in potassium phosphate, pH 7.0, mixed with equal volume of reservoir solution containing 16-20% PEG 4000, 20% 2-methyl-2,4-pentanediol, and 0.1 M sodium citrate, pH 5.6, 3-5 days, 20°C, X-ray diffraction strcuture determination and analysis at 1.8 A resolution, molecular replacement
Cloning: recombinant expression
Purification: recombinant enzyme
Names used: catalase-peroxidase; CPX; KatG

Wei, C.J.; Lei, B.; Musser, J.M.; Tu, S.C. Isoniazid activation defects in recombinant Mycobacterium tuberculosis catalase-peroxidase (KatG) mutants evident in InhA inhibitor production (2003), Antimicrob. Agents Chemother., 47, 670-675.
Organisms: Mycobacterium tuberculosis
Protein: enzyme KatG, gene katG
Natural substrates and products: H2O2 -> O2 + H2O
Substrates and products: 2-dianisidine + tert-butyl hydroperoxide -> ? (peroxidase activity); H2O2 -> O2 + H2O (catalase activity); isoniazid + NADH -> isonicotinic acyl-NADH (isoniazid activation; product: the product is a strong inhibitor of the NADH-dependent enoyl-[acyl carrier protein] reductase InhA and the beta-ketoacyl [acyl carrier protein] synthase)
Cofactors: heme (1.2-1.5 hemes per enzyme dimer)
Metals and ions: Mn2+ (activates isoniazid activation, not essential)
KM: 0.063 mM for 2-dianisidine (recombinant mutant D735A, 23°C); 0.064 mM for 2-dianisidine (recombinant mutant A110V, 23°C); 0.065 mM for 2-dianisidine (recombinant mutant L634F, 23°C); 0.078 mM for 2-dianisidine (recombinant mutant L619P, 23°C); 0.081 mM for 2-dianisidine (recombinant mutant S315N, 23°C); 0.084 mM for 2-dianisidine (recombinant wild-type enzyme, 23°C); 0.096 mM for 2-dianisidine (recombinant mutant A139P, 23°C); 5.9 mM for H2O2 (recombinant wild-type enzyme, 23°C); 10.3 mM for H2O2 (recombinant mutant A110V, 23°C); 10.7 mM for H2O2 (recombinant mutant A139P, 23°C); 14.3 mM for H2O2 (recombinant mutant L634F, 23°C); 14.8 mM for H2O2 (recombinant mutant D735A, 23°C); 16.8 mM for H2O2 (recombinant mutant S315N, 23°C); 17.1 mM for H2O2 (recombinant mutant L619P, 23°C)
kcat: 0.86 s-1 for 2-dianisidine (recombinant mutant S315N, 23°C); 0.99 s-1 for 2-dianisidine (recombinant mutants L634F and D735A, 23°C); 1.06 s-1 for 2-dianisidine (recombinant mutant L619P, 23°C); 1.69 s-1 for 2-dianisidine (recombinant mutant A139P, 23°C); 3.48 s-1 for 2-dianisidine (recombinant wild-type enzyme, 23°C); 4.85 s-1 for 2-dianisidine (recombinant mutant A110V, 23°C); 2750 s-1 for H2O2 (recombinant mutant D735A, 23°C); 2990 s-1 for H2O2 (recombinant mutant S315N, 23°C); 3180 s-1 for H2O2 (recombinant mutant L619P, 23°C); 3270 s-1 for H2O2 (recombinant wild-type enzyme, 23°C); 3330 s-1 for H2O2 (recombinant mutant A139P, 23°C); 3450 s-1 for H2O2 (recombinant mutant L634F, 23°C); 5230 s-1 for H2O2 (recombinant mutant A110V, 23°C)
Specific activity: isoniazid activation activities of wild-type and mutant enzymes in absence or presence of Mn2+, overview
Variants: A110V (site-directed mutagenesis, catalytic efficiency with and activation of isoniazid similar to the wild-type enzyme, reduced Km and increased kcat compared to the wild-type); A139P (site-directed mutagenesis, 76% decreased activity with and activation of isoniazid compared to the wild-type enzyme); D735A (site-directed mutagenesis, 73% decreased activity with and activation of isoniazid compared to the wild-type enzyme); L619P (site-directed mutagenesis, no remaining activity with and activation of isoniazid); L634F (site-directed mutagenesis, 36% decreased activity with and activation of isoniazid compared to the wild-type enzyme); S315N (site-directed mutagenesis, no remaining activity with and activation of isoniazid)
Subunits: dimer
Temperature optimum: 23 °C (assay at)
Cloning: expression of wild-type and mutant enzymes in enzyme-deficient Escherichia coli strain UM262
Purification: recombinant wild-type and mutant enzymes from Escherichia coli strain UM262, 50-90% homogeneity
Names used: catalase-peroxidase; KatG

Varnado, C.L.; Hertwig, K.M.; Thomas, R.; Roberts, J.K.; Goodwin, D.C. Properties of a novel periplasmic catalase-peroxidase from Escherichia coli O157:H7 (2004), Arch. Biochem. Biophys., 421, 166-174.
Organisms: Escherichia coli
Substrates and products: 2,2'-azino-bis(3-ethylbenzthiazoline-6-sulfonic acid) + H2O2 -> oxidized 2,2'-azino-bis(3-ethylbenzthiazoline-6-sulfonic acid) + H2O (KatP has stronger catalase than peroxidase activity); H2O2 -> O2 + H2O (KatP has stronger catalase than peroxidase activity)
Cofactors: heme (ferric KatP possesses a mixture of pentacoordinate and hexacoordinate high-spin heme iron)
KM: 3 mM for 2,2'-azino-bis(3-ethylbenzthiazoline-6-sulfonic acid) (in 50 mM acetate buffer, pH 5.0, at 23°C); 27 mM for H2O2 (in 100 mM phosphate buffer, pH 7.0, at 23°C)
kcat: 77 s-1 for 2,2'-azino-bis(3-ethylbenzthiazoline-6-sulfonic acid) (in 50 mM acetate buffer, pH 5.0, at 23°C); 18000 s-1 for H2O2 (in 100 mM phosphate buffer, pH 7.0, at 23°C)
kcat/KM: 26 mM-1 s-1 for 2,2'-azino-bis(3-ethylbenzthiazoline-6-sulfonic acid) (in 50 mM acetate buffer, pH 5.0, at 23°C); 640 mM-1 s-1 for H2O2 (in 100 mM phosphate buffer, pH 7.0, at 23°C)
Function: physiological function (periplasmic catalase-peroxidases contributes to bacterial virulence)
Localisation: periplasm
pH optimum: 4.7 (maximal peroxidase activity); 7.2 (maximal catalase activity)
Cloning: expressed in Escherichia coli BL-21 DE3 pLysS cells
Purification: Ni-NTA column chromatography and phenyl-Sepharose column chromatography
Names used: KatP

Jakopitsch, C.; Auer, M.; Regelsberger, G.; Jantschko, W.; Furtmuller, P.G.; Ruker, F.; Obinger, C. Distal site aspartate is essential in the catalase activity of catalase-peroxidases (2003), Biochemistry, 42, 5292-5300.
Organisms: Synechocystis sp.
Protein: strain PCC 6803
Reaction and mechanism: 2 H2O2 = O2 + 2 H2O (distal site Asp152 is essential for the catalase activity of catalase-peroxidase, mechanism for hydrogen peroxide oxidation in volving residues Trp122 and Asp152)
Natural substrates and products: H2O2 -> O2 + H2O
Substrates and products: guajacol + H2O2 -> ? + H2O (peroxidase activity); H2O2 -> O2 + H2O (catalase activity); bifunctional enzyme providing catalase and peroxidase activities, intermediate structure; o-dianisidine + H2O2 -> ? + H2O (peroxidase activity); pyrogallol + H2O2 -> ? + H2O (peroxidase activity)
Metals and ions: Fe2+ (heme)
KM: steady- and transient-state kinetics; 2.4 mM for H2O2 (mutant D152S, pH 7.0, 30°C); 2.5 mM for H2O2 (mutants D152N and P151A, pH 7.0, 30°C); 3.2 mM for H2O2 (mutant D152W, pH 7.0, 30°C); 4.1 mM for H2O2 (wild-type enzyme, pH 7.0, 30°C)
kcat: 20 s-1 for H2O2 (mutant D152W, pH 7.0, 30°C); 95 s-1 for H2O2 (mutant D152N, pH 7.0, 30°C); 200 s-1 for H2O2 (mutant D152S, pH 7.0, 30°C); 2500 s-1 for H2O2 (mutant P151A, pH 7.0, 30°C); 3500 s-1 for H2O2 (wild-type enzyme, pH 7.0, 30°C)
Specific activity: 0.5 µmol/min/mg (substrate guajacol, mutant P151A); 0.6 µmol/min/mg (substrate guajacol, wild-type enzyme); 2.4 µmol/min/mg (substrate o-dianisidine, mutant P151A); 2.5 µmol/min/mg (substrate guajacol, mutants D152N and D152S); 3.2 µmol/min/mg (substrate o-dianisidine, wild-type enzyme); 4.1 µmol/min/mg (substrate guajacol, mutant D152W); 4.1 µmol/min/mg (substrate pyrogallol, mutant P151A); 6.6 µmol/min/mg (substrate pyrogallol, wild-type enzyme); 7.3 µmol/min/mg (substrate pyrogallol, mutant D152W); 7.5 µmol/min/mg (substrate o-dianisidine, mutant D152N); 7.6 µmol/min/mg (substrate o-dianisidine, mutant D152S); 12.5 µmol/min/mg (substrate pyrogallol, mutant D152N); 13.6 µmol/min/mg (substrate pyrogallol, mutant D152S); 21.5 µmol/min/mg (substrate o-dianisidine, mutant D152W)
Variants: D152N (site-directed mutagenesis, 2.7% remaining catalase activity and 2-7times higher peroxidase activity compared to the wild-type enzyme, highly altered pH profile); D152S (site-directed mutagenesis, 5.7% remaining catalase activity and 2-7times higher peroxidase activity compared to the wild-type enzyme, highly altered pH profile); D152W (site-directed mutagenesis, 0.6% remaining catalase activity and 2-7times higher peroxidase activity compared to the wild-type enzyme, highly altered pH profile); P151A (site-directed mutagenesis, slightly increased catalase activity compared to the wild-type enzyme)
pH optimum: 7 (assay at)
Temperature optimum: 30 °C (assay at)
Cloning: expression of wild-type and mutant enzymes in Escherichia coli
Names used: catalase-peroxidase; KatG

Santoni, E.; Jakopitsch, C.; Obinger, C.; Smulevich, G. Comparison between catalase-peroxidase and cytochrome c peroxidase. The role of the hydrogen-bond network for protein stability and catalysis (2004), Biochemistry, 43, 5792-5802.
Organisms: Synechocystis sp. PCC 6803
Protein: gene katG, KatG is a bifunctional enzyme showing both catalase and peroxidase activities
Natural substrates and products: H2O2 -> O2 + H2O
Substrates and products: H2O2 -> O2 + H2O (catalase activity); H2O2 + o-dianisidine -> ? (peroxidase activity); bifunctional enzyme showing both catalase and peroxidase activities
Cofactors: heme (binding pocket distal side: triad residues P151, D152, and N153 are important for stability, they interact with the binding pocket proximal side residues W341, D402, and H290)
Metals and ions: Fe2+ (enzyme contains heme)
KM: 2.4 mM for H2O2 (mutant D152S, pH 7.0, 30°C); 2.5 mM for H2O2 (mutants D152N and P151A, pH 7.0, 30°C); 3.2 mM for H2O2 (mutant D152W, pH 7.0, 30°C); 4.1 mM for H2O2 (wild-type enzyme, pH 7.0, 30°C); 4.3 mM for H2O2 (mutant W341A, pH 7.0, 30°C); 5.9 mM for H2O2 (mutant D402E, pH 7.0, 30°C); 6.3 mM for H2O2 (mutant W341F, pH 7.0, 30°C); 6.4 mM for H2O2 (mutant D402N, pH 7.0, 30°C); 15 mM for H2O2 (mutant H290Q, pH 7.0, 30°C)
kcat: 3 s-1 for H2O2 (mutant H290Q, pH 7.0, 30°C); 16 s-1 for H2O2 (mutant W341A, pH 7.0, 30°C); 17 s-1 for H2O2 (mutant D402N, pH 7.0, 30°C); 20 s-1 for H2O2 (mutant D152W, pH 7.0, 30°C); 21 s-1 for H2O2 (mutant D402E, pH 7.0, 30°C); 95 s-1 for H2O2 (mutant D152N, pH 7.0, 30°C); 200 s-1 for H2O2 (mutant D152S, pH 7.0, 30°C); 1460 s-1 for H2O2 (mutant W341F, pH 7.0, 30°C); 2500 s-1 for H2O2 (mutant P151A, pH 7.0, 30°C); 3500 s-1 for H2O2 (wild-type enzyme, pH 7.0, 30°C)
Specific activity: 0.18 µmol/min/mg (substrate o-dianisidine, mutant H290Q); 0.8 µmol/min/mg (substrate o-dianisidine, mutant W341A); 1.8 µmol/min/mg (substrate o-dianisidine, mutant D402N); 2.1 µmol/min/mg (substrate o-dianisidine, mutant D402E); 2.4 µmol/min/mg (substrate o-dianisidine, mutant P151A); 3.2 µmol/min/mg (substrate o-dianisidine, wild-type enzyme); 6.1 µmol/min/mg (substrate o-dianisidine, mutant W341F); 7.5 µmol/min/mg (substrate o-dianisidine, mutant D152N); 7.6 µmol/min/mg (substrate o-dianisidine, mutant D152S); 21.5 µmol/min/mg (substrate o-dianisidine, mutant D152W)
Variants: D152N (site-directed mutagenesis, residue of the heme binding pocket distal side, mutation effect on heme structure and residue interaction, reduced catalase activity and increased peroxidase activity compared to the wild-type enzyme); D152S (site-directed mutagenesis, residue of the heme binding pocket distal side, mutation effect on heme structure and residue interaction, reduced catalase activity and increased peroxidase activity compared to the wild-type enzyme); D152W (site-directed mutagenesis, residue of the heme binding pocket distal side, mutation effect on heme structure and residue interaction, highly reduced catalase activity and highly increased peroxidase activity compared to the wild-type enzyme); D402E (site-directed mutagenesis, residue of the heme binding pocket proximal side, mutation effect on heme structure and residue interaction, reduced catalase and peroxidase activity compared to the wild-type enzyme); D402N (site-directed mutagenesis, residue of the heme binding pocket proximal side, mutation effect on heme structure and residue interaction, reduced catalase and peroxidase activity compared to the wild-type enzyme); H290Q (site-directed mutagenesis, residue of the heme binding pocket proximal side, mutation effect on heme structure and residue interaction, highly reduced catalase and peroxidase activity compared to the wild-type enzyme); N153A (site-directed mutagenesis, residue of the heme binding pocket distal side, mutation effect on heme structure and residue interaction); N153D (site-directed mutagenesis, residue of the heme binding pocket distal side, mutation effect on heme structure and residue interaction); P151A (site-directed mutagenesis, residue of the heme binding pocket distal side, mutation effect on heme structure and residue interaction, slightly reduced catalase and peroxidase activity compared to the wild-type enzyme); W341A (site-directed mutagenesis, residue of the heme binding pocket proximal side, mutation effect on heme structure and residue interaction, highly reduced catalase and peroxidase activity compared to the wild-type enzyme); W341F (site-directed mutagenesis, residue of the heme binding pocket proximal side, mutation effect on heme structure and residue interaction, 50% reduced catalase activity and 50% increased peroxidase activity compared to the wild-type enzyme, binds completely to NaF)
pH optimum: 7 (assay at)
Temperature optimum: 30 °C (assay at)
Cloning: expression of wild-type and mutant enzyme in strain PCC 6803
Purification: recombinant wild-type and mutant enzyme from strain PCC 6803
Names used: catalase-peroxidase; KatG

Kapetanaki, S.M.; Chouchane, S.; Yu, S.; Zhao, X.; Magliozzo, R.S.; Schelvis, J.P. Mycobacterium tuberculosis KatG(S315T) catalase-peroxidase retains all active site properties for proper catalytic function (2005), Biochemistry, 44, 243-252.
Organisms: Mycobacterium tuberculosis
Protein: enzyme KatG is a bifunctional
Reaction and mechanism: 2 H2O2 = O2 + 2 H2O (catalytic mechanism)
Natural substrates and products: H2O2 -> O2 + H2O; isoniazid + H2O2 -> ? (activation of antituberculosis drug isonazid, catalytic mechanism)
Substrates and products: isoniazid + H2O2 -> ?
Cofactors: heme (wild-type and S315T mutant enzyme, determination of Fe2+-binding/interaction structure)
Metals and ions: CO (complexed with the enzyme, structure determination, binding kinetics); Fe2+ (wild-type and S315T mutant enzyme, determination of Fe2+-binding/interaction structure); NO (complexed with the enzyme, structure determination, binding kinetics)
Variants: S315T (most prevalent isonazid-resistant mutant, determination of Fe2+-binding/interaction structure, minimal alterations compared to the wild-type enzyme, mutant enzyme retains all active site properties for proper catalytic function); S315T (isoniazid-resistant, mutant catalase-peroxidase retains all active site properties for proper catalytic function)
Names used: catalase-peroxidase; catalase-peroxidase (bifunctional enzyme with activities of EC 1.11.1.6 and EC 1.11.1.7); KatG; KatG (bifunctional enzyme with activities of EC 1.11.1.6 and EC 1.11.1.7)

Ro, Y.T.; Lee, H.I.; Kim, E.J.; Koo, J.H.; Kim, E.; Kim, Y.M. Purification, characterization, and physiological response of a catalase-peroxidase in Mycobacterium sp. strain JC1 DSM 3803 grown on methanol (2003), FEMS Microbiol. Lett., 226, 397-403.
Organisms: Mycobacterium sp., Mycobacterium sp. JC1 DSM 3803, Mycobacterium sp. DSM 3803 / JC1
Protein: formerly Acinetobacter sp. [Mycobacterium sp., Mycobacterium sp. JC1 DSM 3803]
Substrates and products: H2O2 -> O2 + H2O [Mycobacterium sp., Mycobacterium sp. DSM 3803 / JC1, Mycobacterium sp. JC1 DSM 3803]; methanol + H2O2 -> formaldehyde + H2O (at pH 4.5) [Mycobacterium sp.]; NADH + H2O2 -> ? [Mycobacterium sp.]; o-dianisidine + H2O2 -> oxidized o-dianisidine + H2O [Mycobacterium sp., Mycobacterium sp. DSM 3803 / JC1, Mycobacterium sp. JC1 DSM 3803]
Cofactors: heme [Mycobacterium sp.]
Activators (+): 3-Amino-1,2,4-triazole (156% relative catalase activity at 10 mM, 121% relative peroxidase activity at 10 mM) [Mycobacterium sp.]
Inhibitors (-): hydroxylamine (complete inhibition of catalase activity at 1 mM, 42% residual peroxidase activity at 1 mM) [Mycobacterium sp.]; isoniazid [Mycobacterium sp.]; KCN (4% residual catalase activity at 1 mM, 4% residual peroxidase activity at 1 mM) [Mycobacterium sp.]; the enzyme is resistant to inhibition by 3-amino-1,2,4-triazole [Mycobacterium sp.]; NaN3 (8% residual catalase activity at 1 mM, 1% residual peroxidase activity at 1 mM) [Mycobacterium sp.]
KM: 0.0478 mM for o-Dianisidine (peroxidase activity, in 50 mM potassium phosphate buffer (pH 7.0), at 30°C) [Mycobacterium sp.]; 1.47 mM for H2O2 (peroxidase activity, in 50 mM potassium phosphate buffer (pH 7.0), at 30°C) [Mycobacterium sp.]; 6.3 mM for H2O2 (catalase activity, in 50 mM potassium phosphate buffer (pH 7.0), at 30°C) [Mycobacterium sp.]
Specific activity: 24.2 µmol/min/mg (crude extract, in 50 mM potassium phosphate buffer (pH 7.0), at 30°C) [Mycobacterium sp.]; 1145 µmol/min/mg (after 47.3fold purification, in 50 mM potassium phosphate buffer (pH 7.0), at 30°C) [Mycobacterium sp.]
Expression: down-regulated (the peroxidase activity of catalase-peroxidase in cells growing at the late-exponential growth phase (24 h after inoculation) decreases to 25% less than that in cells growing in the absence of isoniazid) [Mycobacterium sp.]; isoniazid had almost no effect on the expression of catalase-peroxidase [Mycobacterium sp.]; up-regulated (the peroxidase activity of catalase-peroxidase in sodium nitroprusside-treated cells is 2.7fold higher than that in cells not treated with 1 mM sodium nitroprusside) [Mycobacterium sp.]
Source tissue: culture condition:methanol-grown cell [Mycobacterium sp.]
Subunits: homodimer (2 * 80000, SDS-PAGE) [Mycobacterium sp.]
Molecular weight: 80000 Da (2 * 80000, SDS-PAGE) [Mycobacterium sp.]; 160000 Da (gel filtration) [Mycobacterium sp.]
pH optimum: 4 (peroxidase activity) [Mycobacterium sp.]; 7 (catalase activity) [Mycobacterium sp.]
Temperature optimum: 30 °C (peroxidase activity) [Mycobacterium sp.]; 40 °C (catalase activity) [Mycobacterium sp.]
pI: 4.8 (isoelectric focusing) [Mycobacterium sp.]
Thermal stability: 60 °C (when the purified enzyme is incubated for 1 min at 60°C, catalase and peroxidase activities decrease by over 80%) [Mycobacterium sp.]
Stability: the enzyme retains both catalase and peroxidase activities after having been subjected to PAGE in the presence of 0.1% (w/v) SDS, over 90% of the initial catalase and peroxidase activities are detected from enzyme preparations incubated for 5 min in an ethanol-chloroform mixture [Mycobacterium sp.]
Purification: ammonium sulfate precipitation, Sepharose 6B column chromatography, DEAE-Sephacel column chromatography, Sephadex G-25 gel filtration, and hydroxylapatite column chromatography [Mycobacterium sp.]